enoyl-[acyl-carrier-protein] reductase (NADPH, Si-specific)
EC 1.3.1.10
Class: Oxidoreductases > Acting on the CH-CH group of donors > With NAD+ or NADP+ as acceptor
Systematic name: acyl-[acyl-carrier protein]:NADP+ oxidoreductase (Si-specific)
Also called: acyl-ACP dehydrogenase (ambiguous); enoyl-[acyl carrier protein] (reduced nicotinamide adenine dinucleotide phosphate) reductase; NADPH 2-enoyl Co A reductase; enoyl acyl-carrier-protein reductase (ambiguous); enoyl-ACP reductase (ambiguous); acyl-[acyl-carrier-protein]:NADP+ oxidoreductase (B-specific); acyl-[acyl-carrier protein]:NADP+ oxidoreductase (B-specific); enoyl-[acyl-carrier-protein] reductase (NADPH, B-specific)

Reaction
an acyl-[acyl-carrier protein] + NADP+ = a trans-2,3-dehydroacyl-[acyl-carrier protein] + NADPH + H+

Reactions in KEGG
Enoylglutaryl-[acp] methyl ester + NADPH + H+ <=> Glutaryl-[acp] methyl ester + NADP+ (R10118)
Enoylpimeloyl-[acp] methyl ester + NADPH + H+ <=> Pimeloyl-[acyl-carrier protein] methyl ester + NADP+ (R10122)
Acyl-[acyl-carrier protein] + NADP+ <=> trans-2,3-Dehydroacyl-[acyl-carrier protein] + NADPH + H+ (R01404)
Butyryl-[acp] + NADP+ <=> But-2-enoyl-[acyl-carrier protein] + NADPH + H+ (R04430)
Dodecanoyl-[acyl-carrier protein] + NADP+ <=> trans-Dodec-2-enoyl-[acp] + NADPH + H+ (R04725)
Hexanoyl-[acp] + NADP+ <=> trans-Hex-2-enoyl-[acp] + NADPH + H+ (R04956)
Octanoyl-[acp] + NADP+ <=> trans-Oct-2-enoyl-[acp] + NADPH + H+ (R04959)
Decanoyl-[acp] + NADP+ <=> trans-Dec-2-enoyl-[acp] + NADPH + H+ (R04962)
Tetradecanoyl-[acp] + NADP+ <=> trans-Tetradec-2-enoyl-[acp] + NADPH + H+ (R04967)
Hexadecanoyl-[acp] + NADP+ <=> trans-Hexadec-2-enoyl-[acp] + NADPH + H+ (R04970)

Substrates
acyl-[acyl-carrier protein]; NADP+

Products
trans-2,3-dehydroacyl-[acyl-carrier protein]; NADPH; H+

Pathways
Fatty acid biosynthesis (map00061)
Biotin metabolism (map00780)
Metabolic pathways (map01100)

Comment
One of the activities of EC 2.3.1.86, fatty-acyl-CoA synthase system, an enzyme found in yeasts (Ascomycota and Basidiomycota). Catalyses the reduction of enoyl-acyl-[acyl-carrier protein] derivatives of carbon chain length from 4 to 16. The yeast enzyme is Si-specific with respect to NADP+. cf. EC 1.3.1.39, enoyl-[acyl-carrier-protein] reductase (NADPH, Re-specific) and EC 1.3.1.104, enoyl-[acyl-carrier-protein] reductase (NADPH), which describes enzymes whose stereo-specificity towards NADPH is not known. See also EC 1.3.1.9, enoyl-[acyl-carrier-protein] reductase (NADH).

Orthologs
enoyl-[acyl-carrier protein] reductase I (fabI, K00208): Arabidopsis MOD1; E. coli fabI

History
EC 1.3.1.10 created 1972, modified 1986, modified 2013, modified 2014, modified 2018

References
Seyama Y et al. Origin of hydrogen atoms in the fatty acids synthesized with yeast fatty acid synthetase. J Biochem (Tokyo) 82:1325-9 (1977) PMID:338601
